L-valine degradation I

Organism: Arabidopsis thaliana
Source: AraCyc PMN 17

Steps:
1. L-valine + 2-oxoglutarate <=> L-glutamate + 3-methyl-2-oxobutanoate (EC 2.6.1.42; BRANCHED-CHAINAMINOTRANSFERVAL-RXN)
   enzyme: branched-chain amino acid aminotransferase, encoded by Atbcat-1 (AT1G10060); located in mitochondrion; evidence: PMID 15821880, 12068099. Note: Atbcat-1 (AT1G10060) encodes a mitochondrial branched-chain amino acid aminotransferase. It can complement the yeast leu/iso-leu/val auxotrophy mutant. The location of the enzyme in mitochondria suggested its role in branched-chain amino acid degradation[PMID 12068099]. In-vitro assay of purified recombinant Atbcat-1 indicated the enzyme is capable degrade all three branched-chain amino acids. It has highest substrate affinity towards isoleucine, followed by leucine then valine[PMID 15821880].
   enzyme: branched-chain-amino-acid transaminase, encoded by Atbact-5 (AT5G65780); located in chloroplast; evidence: PMID 12068099. Note: Atbcat-2 (AT1G10070), Atbcat-3 (AT3G49680) and Atbcat-5 (AT5G65780) each encodes a chloroplast branched-chain amino acid aminotransferase. They can complement the yeast leu/iso-leu/val auxotrophy mutant. The location of the enzymes in chloroplast suggested their roles in branched-chain amino acid biosynthesis.
   enzyme: branched-chain amino acid aminotransferase, encoded by Atbcat-2 (AT1G10070); located in chloroplast; evidence: PMID 12068099. Note: Atbcat-2 (AT1G10070), Atbcat-3 (AT3G49680) and Atbcat-5 (AT5G65780) each encodes a chloroplast branched-chain amino acid aminotransferase. They can complement the yeast leu/iso-leu/val auxotrophy mutant. The location of the enzymes in chloroplast suggested their roles in branched-chain amino acid biosynthesis.
   enzyme: branched-chain amino acid aminotransferase, encoded by Atbcat-3 (AT3G49680); located in chloroplast; evidence: PMID 18162591, 12068099. Note: Atbcat-2 (AT1G10070), Atbcat-3 (AT3G49680) and Atbcat-5 (AT5G65780) each encodes a chloroplast branched-chain amino acid aminotransferase. They can complement the yeast leu/iso-leu/val auxotrophy mutant. The location of the enzymes in chloroplast suggested their roles in branched-chain amino acid biosynthesis.
2. 3-methyl-2-oxobutanoate + coenzyme A + NAD+ => isobutanoyl-CoA + CO2 + NADH (EC 1.2.1.25; 1.2.1.25-RXN)
   enzyme: branched-chain keto-acid dehydrogenase complex, encoded by AT5G09300.1 + AT3G13450.1
3. isobutanoyl-CoA + an oxidized electron-transfer flavoprotein + H+ => methylacrylyl-CoA + a reduced electron-transfer flavoprotein (EC 1.3.8.5; MEPROPCOA-FAD-RXN)
   enzyme: isobutyryl-CoA dehydrogenase, encoded by AT3G45300; located in mitochondrion. Note: In vitro assay with crude recombinant protein extracts indicated that the enzyme also uses isobutyryl-CoA as a substrate, in addition to isovaleryl-CoA. Its relative activity towards isobutyryl-CoA is 20% of that isovaleryl-CoA. The Arabidopsis IVD gene is strongly expressed in seedlings and young plants grown in the absence of sucrose. Sucrose strongly inhibits the gene expression.
4. methylacrylyl-CoA + H2O <=> (S)-3-hydroxy-isobutanoyl-CoA (EC 4.2.1.150; METHYLACYLYLCOA-HYDROXY-RXN)
   no enzyme is linked to this step in the database
5. (S)-3-hydroxy-isobutanoyl-CoA + H2O => (S)-3-hydroxy-isobutanoate + H+ + coenzyme A (EC 3.1.2.4; 3-HYDROXYISOBUTYRYL-COA-HYDROLASE-RXN)
   enzyme: 3-hydroxyisobutyryl-CoA hydrolase, encoded by AT5G65940; located in peroxisome; evidence: PMID 11404361. Note: The Arabidopsis CHY1 (AT5G65940) mutant can be functionally complemented by a human 3-hydroxyisobutyryl-CoA hydrolase, which indicates the CHY1 gene encodes a similar enzyme. The activity of CHY1 was confirmed by in vitro assay of a CHY1 recombinant protein, expressed and purified from E. coli. The in vitro results indicated CHY1 is specific for 3-hydroxyisobutyryl-CoA. Other CoA esters were not effectively used by the enzyme.
6. (S)-3-hydroxy-isobutanoate + NAD+ => H+ + NADH + (S)-methylmalonate-semialdehyde (EC 1.1.1.31; 3-HYDROXYISOBUTYRATE-DEHYDROGENASE-RXN)
   enzyme: 3-hydroxyisobutyrate dehydrogenase, encoded by AT4G20930
7. (S)-methylmalonate-semialdehyde + coenzyme A + NAD+ + H2O => propanoyl-CoA + hydrogen carbonate + NADH + H+ (EC 1.2.1.27; RXN-11213)
   no enzyme is linked to this step in the database
8. L-glutamate + (S)-methylmalonate-semialdehyde <=> 2-oxoglutarate + (S)-3-amino-2-methylpropanoate (EC 2.6.1.22; 2.6.1.22-RXN)
   no enzyme is linked to this step in the database
   follows step 6

Genes (22): BCAT-1, ATBCAT-5, BCAT-2, BCAT3, AT5G09300, DIN4, IVD, CHY1, AT4G20930, AT5G27410, AT3G05190, AT1G06550, AT2G30660, AT3G24360, AT4G31810, AT4G13360, AT2G30650, AT3G60510, BCE2, mtLPD2, mtLPD1, ALDH6B2

Identifier: VALDEG-PWY
Pathway class: L-valine Degradation
References: PMID 14764908, 15821880, 12068099, 10681595, 16666252, 773366, 13457352

Summary:
Supporting evidence for this pathway in Arabidopsis thaliana col: This pathway is on the list of Common Viridiplantae Pathways (CVP) generated for the COMET project, which includes pathways that are thought to be present in all or most Viridiplantae species including algae. All UPP pathways are automatically imported into databases regardless of Pathologic predictions. Summary from MetaCyc: L-valine is one of the three main branched chain amino acids (BCAAs), along with L-leucine and L-isoleucine. The catabolic pathways of the BCAAs can be divided into two sequential series of reactions, referred to as the common pathway and the distal pathway. The common pathway includes the enzymes branched-chain-amino-acid aminotransferase, CPLX8J2-279, and 2-methylacyl-CoA dehydrogenase. These three enzymes catalyze the conversion of all three BCAAs to their respective acyl-CoA derivatives (methylacrylyl-CoA, 3-methylcrotonyl-CoA, and (E)-2-methylcrotonoyl-CoA for L-valine, L-leucine, and L-isoleucine, respectively), though the intermediates formed by these enzymes are different for the different amino acids. The distal parts of the pathway are completely different for the three BCAAs, and comprise enzymes specific for each amino acid [PMID 773366]. The catabolism of L-valine involves its conversion via 3-methyl-2-oxobutanoate to isobutanoyl-CoA, which is desaturated to form the α,β-unsaturated thioester methylacrylyl-CoA. Hydration to 3-hydroxy-isobutanoyl-CoA and thioester hydrolysis forms the diffusible and transportable compound 3-hydroxy-isobutanoate. Finally, this β-hydroxy acid is oxidized to (S)-methylmalonate-semialdehyde and thioesterified to form propanoyl-CoA. The pathway is widely distributed and has been demonstrated in bacteria [PMID 4957438, 5030618], fungi, cilliates [PMID 13457352], higher plants [PMID 15280033] and animals [PMID 13233241, 13398382, 8824301]. A few exceptions are Escherichia coli, which does not possess a CPLX8J2-279, and Saccharomyces cerevisiae, which cannot use L-valine as a carbon source, and degrades it into isobutanol (see valine degradation). In eukaryotic organisms the pathway spans both the cytoplasmic and mitochondrial compartments, as the first reaction takes place in the cytoplasm, while its product, 3-methyl-2-oxobutanoate, is transported into the mitochondria, where the rest of the pathway occurs.
